Gnat1 mouse PMID:30799247
Organism: Mus musculus
Type: Gene Ontology causal activity model
Gene products: Gnat1

Activities:
1. activity of Gnat1 [mutant phenotype: PMID 30799247]
   is causally upstream of or within response to light intensity [mutant phenotype: PMID 30799247]
2. activity of Gnat1 [mutant phenotype: PMID 30799247]
   is causally upstream of or within dopamine secretion [mutant phenotype: PMID 30799247]